Organism: Magnetococcus marinus (strain ATCC BAA-1437 / JCM 17883 / MC-1)

Sub-pathway: AMP from ADP
Step 1 of 1: Adenylate kinase, gene adk (Mmc1_1753), UniProt A0L8G8, EC 2.7.4.3
  AMP + ATP = 2 ADP [RHEA:12973]
  Location: Cytoplasm
  Function: Catalyzes the reversible transfer of the terminal phosphate group between ATP and AMP. Plays an important role in cellular energy homeostasis and in adenine nucleotide metabolism.
  Evidence for the pathway: by sequence model

Pathway: AMP biosynthesis via salvage pathway (purine metabolism) in Magnetococcus marinus (strain ATCC BAA-1437 / JCM 17883 / MC-1).
